Automatic matches of the figure's words to Homo sapiens gene names (unchecked): STAT3, STC1, TH, TJP1, MICE, STAT1

Caption: Overview of IL-6/soluble IL-6 receptor signaling at the nexus of endocrine function: illustrative examples. Binding of IL-6 to IL-6R and gp130 receptor complex leads to activation of Janus kinase- (JAK-) dependent pathways including mitogen-activated protein kinase (MAPK), protein kinase B (AKT)-phosphatidylinositol 3-kinase (PI3K), and signal transducer and activator of transcription 3 (STAT3). The IL-6 signaling mediated via a soluble IL-6 receptor (sIL-6R) leads to binding of IL-6/sIL-6R complex to gp130 triggering similar intracellular pathways (adapted from [, , , ]). In the states of NTI (nonthyroidal illness), an increase in rT3 production is a consequence of increased D3-mediated T3 (and T4) clearance through activation of the MAPK pathway []. Stress-induced HPA axis activation and GH-induced somatotroph adenoma growth are mediated via the STAT3 pathway []. In bovine chromaffin cells exposed to stress, IL-6 leads to activation of ERK 1/2 and STAT3 pathways and consequently to increased activity of tyrosine hydroxylase (TH), a rate-limiting enzyme in catecholamine synthesis, and to upregulation of downstream targets including secreted neuropeptides galanin, PTH-related peptide (PTHrP), G-protein-coupled receptor (GPR), stanniocalcin-1 (STC1), and hypoxia-inducible factor 1α (HIF-1α) []. The signaling via gp130 regulates the gonadal axis via activation of ERK and MAPK pathways on multiple levels: cycle regulation and proliferation of GnRH cells, impaired steroidogenesis, and increased permeability of blood-testis barrier (BTB) (through downregulation of occludin and delocalization of claudin 11 and tight junction protein 1 (TJP1)) [, , ]. Bone phenotype is illustrated through a rodent mutation model, where JAK/STAT and the SHP2/MAPK signaling regulate bone turnover and closure of the growth plate []. Soluble IL-6R seems to regulate osteoclast development in vitro; however, its relevance in vivo is unclear [].
Paper: Cytokines in Endocrine Dysfunction of Plasma Cell Disorders. Eva Feigerlová, et al. Mediators Inflamm. 2017;2017:7586174. PMC5504949, Figure 2
Pathway figure: IL-6/soluble IL-6 receptor signaling at the nexus of endocrine function: illustrative examples
